NTS
Organism: Homo sapiens
Protein name: Neurotensin/neuromedin N

Receptors in cell-cell communication lists:
NTSR1 (Neurotensin receptor type 1): listed by Baccin 2019 (via LIANA), CellChatDB (via LIANA), CellChatDB v2, CellPhoneDB (via LIANA), CellPhoneDB v5, CellTalkDB, Cellinker (via LIANA), ConnectomeDB2025, EMBRACE (via LIANA), Guide to Pharmacology (via LIANA), HPMR (via LIANA), LIANA consensus, LRdb, NeuronChatDB, NicheNet v1, NicheNet v2, OmniPath ligrecextra, Pavlicev 2017, Qiao 2014, Ramilowski 2015, connectomeDB2020, iTALK; NTS signalling; secreted signaling; KEGG: hsa04080; Signaling by Neurotensin; ligand-receptor; Neuropeptide; secreted ligand; literature supported; stimulation; PMID 11811984, 1331689, 1694443, 11723247, 10930533, 11559354, 16087676, 11801734, 17620610, 23597562, 31945771, 23140271
NTSR2 (Neurotensin receptor type 2): listed by Baccin 2019 (via LIANA), CellChatDB (via LIANA), CellChatDB v2, CellPhoneDB v5, CellTalkDB, Cellinker (via LIANA), ConnectomeDB2025, EMBRACE (via LIANA), Guide to Pharmacology (via LIANA), HPMR (via LIANA), LIANA consensus, LRdb, NeuronChatDB, NicheNet v1, NicheNet v2, OmniPath ligrecextra, Pavlicev 2017, Ramilowski 2015, connectomeDB2020, iTALK; NTS signalling; secreted signaling; KEGG: hsa04080; Signaling by Neurotensin; ligand-receptor; Neuropeptide; secreted ligand; literature supported; stimulation; PMID 11723247, 9851594, 11801734, 16087676
SORT1 (Sortilin): listed by Baccin 2019 (via LIANA), CellChatDB v2, CellPhoneDB v5, CellTalkDB, Cellinker (via LIANA), EMBRACE (via LIANA), LIANA consensus, LRdb, NicheNet v1, NicheNet v2, OmniPath ligrecextra, Ramilowski 2015, connectomeDB2020, iTALK; NTS signalling; secreted signaling; Signaling by Neurotensin; ligand-receptor; secreted ligand; literature supported; predicted; PMID 34038712, 9756851, 16087676, 21261755, 14985763, 24128306, 24985322, 19122660
NGFR (Tumor necrosis factor receptor superfamily member 16): listed by CellTalkDB, EMBRACE (via LIANA), LIANA consensus, LRdb, NicheNet v1, OmniPath ligrecextra, Ramilowski 2015, iTALK; putative; predicted; PMID 32196115
ADRA1A (Alpha-1A adrenergic receptor): listed by NicheNet v1; predicted
ADRA1B (Alpha-1B adrenergic receptor): listed by NicheNet v1; predicted
ADRA1D (Alpha-1D adrenergic receptor): listed by NicheNet v1; predicted
AGTR1 (Type-1 angiotensin II receptor): listed by NicheNet v1; predicted
AVPR1A (Vasopressin V1a receptor): listed by NicheNet v1; predicted
AVPR1B (Vasopressin V1b receptor): listed by NicheNet v1; predicted
BDKRB1 (B1 bradykinin receptor): listed by NicheNet v1; predicted
BDKRB2 (B2 bradykinin receptor): listed by NicheNet v1; predicted
CASR (Extracellular calcium-sensing receptor): listed by NicheNet v1; predicted
CCKAR (Cholecystokinin receptor type A): listed by NicheNet v1; predicted
CCKBR (Gastrin/cholecystokinin type B receptor): listed by NicheNet v1; predicted
CHRM1 (Muscarinic acetylcholine receptor M1): listed by NicheNet v1; predicted
CHRM3 (Muscarinic acetylcholine receptor M3): listed by NicheNet v1; predicted
CHRM5 (Muscarinic acetylcholine receptor M5): listed by NicheNet v1; predicted
CYSLTR1 (Cysteinyl leukotriene receptor 1): listed by NicheNet v1; predicted
CYSLTR2 (Cysteinyl leukotriene receptor 2): listed by NicheNet v1; predicted
EDNRA (Endothelin-1 receptor): listed by NicheNet v1; predicted
EDNRB (Endothelin receptor type B): listed by NicheNet v1; predicted
F2R (Proteinase-activated receptor 1): listed by NicheNet v1; predicted
F2RL1 (Proteinase-activated receptor 2): listed by NicheNet v1; predicted
F2RL2 (Proteinase-activated receptor 3): listed by NicheNet v1; predicted
F2RL3 (Proteinase-activated receptor 4): listed by NicheNet v1; predicted
FFAR1 (Free fatty acid receptor 1): listed by NicheNet v1; predicted
FFAR2 (Free fatty acid receptor 2): listed by NicheNet v1; predicted
FFAR3 (Free fatty acid receptor 3): listed by NicheNet v1; predicted
FPR2 (N-formyl peptide receptor 2): listed by NicheNet v1; predicted
GCGR (Glucagon receptor): listed by NicheNet v1; predicted
GHSR (Growth hormone secretagogue receptor type 1): listed by NicheNet v1; predicted
GNRHR (Gonadotropin-releasing hormone receptor): listed by NicheNet v1; predicted
GPR132 (Probable G protein-coupled receptor 132): listed by NicheNet v1; predicted
GPR17 (Uracil nucleotide/cysteinyl leukotriene receptor): listed by NicheNet v1; predicted
GPR4 (G protein-coupled receptor 4): listed by NicheNet v1; predicted
GPR65 (G protein-coupled receptor 65): listed by NicheNet v1; predicted
GPR68 (G protein-coupled receptor 68): listed by NicheNet v1; predicted
GPRC6A (G protein-coupled receptor family C group 6 member A): listed by NicheNet v1; predicted
GRM1 (Metabotropic glutamate receptor 1): listed by NicheNet v1; predicted
GRM5 (Metabotropic glutamate receptor 5): listed by NicheNet v1; predicted
GRPR (Gastrin-releasing peptide receptor): listed by NicheNet v1; predicted
HCRTR1 (Orexin/Hypocretin receptor type 1): listed by NicheNet v1; predicted
HCRTR2 (Orexin receptor type 2): listed by NicheNet v1; predicted
HRH1 (Histamine H1 receptor): listed by NicheNet v1; predicted
HTR2A (5-hydroxytryptamine receptor 2A): listed by NicheNet v1; predicted
HTR2B (5-hydroxytryptamine receptor 2B): listed by NicheNet v1; predicted
HTR2C (5-hydroxytryptamine receptor 2C): listed by NicheNet v1; predicted
KISS1R (KiSS-1 receptor): listed by NicheNet v1; predicted
LPAR1 (Lysophosphatidic acid receptor 1): listed by NicheNet v1; predicted
LPAR2 (Lysophosphatidic acid receptor 2): listed by NicheNet v1; predicted
LPAR3 (Lysophosphatidic acid receptor 3): listed by NicheNet v1; predicted
LPAR4 (Lysophosphatidic acid receptor 4): listed by NicheNet v1; predicted
LPAR5 (Lysophosphatidic acid receptor 5): listed by NicheNet v1; predicted
LPAR6 (Lysophosphatidic acid receptor 6): listed by NicheNet v1; predicted
LTB4R (Leukotriene B4 receptor 1): listed by NicheNet v1; predicted
LTB4R2 (Leukotriene B4 receptor 2): listed by NicheNet v1; predicted
MCHR1 (Melanin-concentrating hormone receptor 1): listed by NicheNet v1; predicted
NMBR (Neuromedin-B receptor): listed by NicheNet v1; predicted
NMUR1 (Neuromedin-U receptor 1): listed by NicheNet v1; predicted
NMUR2 (Neuromedin-U receptor 2): listed by NicheNet v1; predicted
NPFFR1 (Neuropeptide FF receptor 1): listed by NicheNet v1; predicted
NPFFR2 (Neuropeptide FF receptor 2): listed by NicheNet v1; predicted
NPSR1 (Neuropeptide S receptor): listed by NicheNet v1; predicted
OPN4 (Melanopsin): listed by NicheNet v1; predicted
OXTR (Oxytocin receptor): listed by NicheNet v1; predicted
P2RY1 (P2Y purinoceptor 1): listed by NicheNet v1; predicted
P2RY10 (Putative P2Y purinoceptor 10): listed by NicheNet v1; predicted
P2RY2 (P2Y purinoceptor 2): listed by NicheNet v1; predicted
P2RY6 (P2Y purinoceptor 6): listed by NicheNet v1; predicted
PROKR1 (Prokineticin receptor 1): listed by NicheNet v1; predicted
PROKR2 (Prokineticin receptor 2): listed by NicheNet v1; predicted
PTAFR (Platelet-activating factor receptor): listed by NicheNet v1; predicted
PTGER1 (Prostaglandin E2 receptor EP1 subtype): listed by NicheNet v1; predicted
PTGFR (Prostaglandin F2-alpha receptor): listed by NicheNet v1; predicted
QRFPR (Pyroglutamylated RF-amide peptide receptor): listed by NicheNet v1; predicted
TACR1 (Substance-P receptor): listed by NicheNet v1; predicted
TACR2 (Substance-K receptor): listed by NicheNet v1; predicted
TACR3 (Neuromedin-K receptor): listed by NicheNet v1; predicted
TBXA2R (Thromboxane A2 receptor): listed by NicheNet v1; predicted
TRHR (Thyrotropin-releasing hormone receptor): listed by NicheNet v1; predicted
UTS2R (Urotensin-2 receptor): listed by NicheNet v1; predicted
XCR1 (Chemokine XC receptor 1): listed by NicheNet v1; predicted